Equation: adenosine(1518)/adenosine(1519) in 16S rRNA + 4 S-adenosyl-L-methionine = N(6)-dimethyladenosine(1518)/N(6)-dimethyladenosine(1519) in 16S rRNA + 4 S-adenosyl-L-homocysteine + 4 H(+)
Left side:
- adenosine(1518)/adenosine(1519) in 16S rRNA: GENERIC:10232; reactive part AMP residue (CHEBI:74411, position 1518); reactive part AMP residue (CHEBI:74411, position 1519)
- 4 x S-adenosyl-L-methionine [S-adenosyl-L-methionine zwitterion]: CHEBI:59789; formula C15H23N6O5S, charge 1; SMILES C[S+](CC[C@H]([NH3+])C(=O)[O-])C[C@H]1O[C@@H](n2cnc3c(N)ncnc32)[C@H](O)[C@@H]1O
Right side:
- N(6)-dimethyladenosine(1518)/N(6)-dimethyladenosine(1519) in 16S rRNA: GENERIC:10233; reactive part N(6)-dimethyladenosine 5'-phosphate residue (CHEBI:74493, position 1518); reactive part N(6)-dimethyladenosine 5'-phosphate residue (CHEBI:74493, position 1519)
- 4 x S-adenosyl-L-homocysteine [S-adenosyl-L-homocysteine zwitterion]: CHEBI:57856; formula C14H20N6O5S, charge 0; SMILES Nc1ncnc2c1ncn2[C@@H]1O[C@H](CSCC[C@H]([NH3+])C(=O)[O-])[C@@H](O)[C@H]1O
- 4 x H(+) [hydron]: CHEBI:15378; formula H, charge 1; SMILES [H+]
Reaction SMILES (left to right): *O[C@H]1[C@@H](O)[C@H](N2C=NC3=C2N=CN=C3N)O[C@@H]1COP(*)(=O)[O-].*O[C@H]1[C@@H](O)[C@H](N2C=NC3=C2N=CN=C3N)O[C@@H]1COP(*)(=O)[O-].C[S+](CC[C@H]([NH3+])C(=O)[O-])C[C@H]1O[C@@H](N2C=NC3=C2N=CN=C3N)[C@H](O)[C@@H]1O.C[S+](CC[C@H]([NH3+])C(=O)[O-])C[C@H]1O[C@@H](N2C=NC3=C2N=CN=C3N)[C@H](O)[C@@H]1O.C[S+](CC[C@H]([NH3+])C(=O)[O-])C[C@H]1O[C@@H](N2C=NC3=C2N=CN=C3N)[C@H](O)[C@@H]1O.C[S+](CC[C@H]([NH3+])C(=O)[O-])C[C@H]1O[C@@H](N2C=NC3=C2N=CN=C3N)[C@H](O)[C@@H]1O>>*O[C@H]1[C@@H](O)[C@H](N2C=NC3=C2N=CN=C3N(C)C)O[C@@H]1COP(*)(=O)[O-].*O[C@H]1[C@@H](O)[C@H](N2C=NC3=C2N=CN=C3N(C)C)O[C@@H]1COP(*)(=O)[O-].NC1=NC=NC2=C1N=CN2[C@@H]1O[C@H](CSCC[C@H]([NH3+])C(=O)[O-])[C@@H](O)[C@H]1O.NC1=NC=NC2=C1N=CN2[C@@H]1O[C@H](CSCC[C@H]([NH3+])C(=O)[O-])[C@@H](O)[C@H]1O.NC1=NC=NC2=C1N=CN2[C@@H]1O[C@H](CSCC[C@H]([NH3+])C(=O)[O-])[C@@H](O)[C@H]1O.NC1=NC=NC2=C1N=CN2[C@@H]1O[C@H](CSCC[C@H]([NH3+])C(=O)[O-])[C@@H](O)[C@H]1O.[H+].[H+].[H+].[H+]
Status: approved, chemically balanced.
Specific form of: adenosine(N)/adenosine(N+1) in rRNA + 4 S-adenosyl-L-methionine = N(6)-dimethyladenosine(N)/N(6)-dimethyladenosine(N+1) in rRNA + 4 S-adenosyl-L-homocysteine + 4 H(+) (RHEA:78527)

Enzymes curated in Swiss-Prot (624 proteins, 624 organisms):
- Acaryochloris marina (strain MBIC 11017): rsmA (B0CC89; by sequence model)
- Acidithiobacillus ferrooxidans (strain ATCC 23270 / DSM 14882 / CIP 104768 / NCIMB 8455) (Ferrobacillus ferrooxidans (strain ATCC 23270)): rsmA (B7J3R3; by sequence model)
- Acidithiobacillus ferrooxidans (strain ATCC 53993 / BNL-5-31) (Leptospirillum ferrooxidans (ATCC 53993)): rsmA (B5EL84; by sequence model)
- Acidobacterium capsulatum (strain ATCC 51196 / DSM 11244 / BCRC 80197 / JCM 7670 / NBRC 15755 / NCIMB 13165 / 161): rsmA (C1F127; by sequence model)
- Acidothermus cellulolyticus (strain ATCC 43068 / DSM 8971 / 11B): rsmA (A0LR93; by sequence model)
- Acidovorax ebreus (strain TPSY) (Diaphorobacter sp. (strain TPSY)): rsmA (B9MIF6; by sequence model)
- Acidovorax sp. (strain JS42): rsmA (A1WD86; by sequence model)
- Acinetobacter baylyi (strain ATCC 33305 / BD413 / ADP1): rsmA (Q6F8A0; by sequence model)
- Actinobacillus pleuropneumoniae serotype 3 (strain JL03): rsmA (B0BTQ4; by sequence model)
- Actinobacillus pleuropneumoniae serotype 5b (strain L20): rsmA (A3MZB7; by sequence model)
- Actinobacillus pleuropneumoniae serotype 7 (strain AP76): rsmA (B3H0R3; by sequence model)
- Aeromonas hydrophila subsp. hydrophila (strain ATCC 7966 / DSM 30187 / BCRC 13018 / CCUG 14551 / JCM 1027 / KCTC 2358 / NCIMB 9240 / NCTC 8049): rsmA (A0KGT8; by sequence model)
- Afipia carboxidovorans (strain ATCC 49405 / DSM 1227 / KCTC 32145 / OM5) (Oligotropha carboxidovorans): rsmA (B6JGM4; by sequence model)
- Agrobacterium fabrum (strain C58 / ATCC 33970) (Agrobacterium tumefaciens (strain C58)): rsmA (Q8UGD5; by sequence model)
- Albidiferax ferrireducens (strain ATCC BAA-621 / DSM 15236 / T118) (Rhodoferax ferrireducens): rsmA (Q223E6; by sequence model)
- Alcanivorax borkumensis (strain ATCC 700651 / DSM 11573 / NCIMB 13689 / SK2): rsmA (Q0VMV2; by sequence model)
- Aliarcobacter butzleri (strain RM4018) (Arcobacter butzleri): rsmA (A8EQW4; by sequence model)
- Aliivibrio fischeri (strain ATCC 700601 / ES114) (Vibrio fischeri): rsmA (Q5E865; by sequence model)
- Aliivibrio fischeri (strain MJ11) (Vibrio fischeri): rsmA (B5FGG5; by sequence model)
- Aliivibrio salmonicida (strain LFI1238) (Vibrio salmonicida (strain LFI1238)): rsmA (B6EL48; by sequence model)
- Alkaliphilus metalliredigens (strain QYMF): rsmA (A6TJK9; by sequence model)
- Alkaliphilus oremlandii (strain OhILAs) (Clostridium oremlandii (strain OhILAs)): rsmA (A8MK56; by sequence model)
- Anaeromyxobacter dehalogenans (strain 2CP-C): rsmA (Q2IFT9; by sequence model)
- Anaeromyxobacter dehalogenans (strain ATCC BAA-258 / DSM 21875 / 2CP-1): rsmA (B8J7H0; by sequence model)
- Anaeromyxobacter sp. (strain K): rsmA (B4UDZ6; by sequence model)
- Anaplasma marginale (strain Florida): rsmA (B9KIG4; by sequence model)
- Anaplasma marginale (strain St. Maries): rsmA (Q5PAV9; by sequence model)
- Anaplasma phagocytophilum (strain HZ): rsmA (Q2GK91; by sequence model)
- Anoxybacillus flavithermus (strain DSM 21510 / WK1): rsmA (B7GFH0; by sequence model)
- Aquifex aeolicus (strain VF5): rsmA (O67680; by sequence model)
- Aromatoleum aromaticum (strain DSM 19018 / LMG 30748 / EbN1) (Azoarcus sp. (strain EbN1)): rsmA (Q5P7J1; by sequence model)
- Arthrobacter sp. (strain FB24): rsmA (A0JU87; by sequence model)
- Aster yellows witches'-broom phytoplasma (strain AYWB): rsmA (Q2NIH8; by sequence model)
- Azorhizobium caulinodans (strain ATCC 43989 / DSM 5975 / JCM 20966 / LMG 6465 / NBRC 14845 / NCIMB 13405 / ORS 571): rsmA (A8HVI9; by sequence model)
- Bacillus anthracis: rsmA (Q81W00; by sequence model)
- Bacillus anthracis (strain A0248): rsmA (C3P9I6; by sequence model)
- Bacillus anthracis (strain CDC 684 / NRRL 3495): rsmA (C3LJ13; by sequence model)
- Bacillus cereus (strain 03BB102): rsmA (C1ESX0; by sequence model)
- Bacillus cereus (strain AH187): rsmA (B7HPV2; by sequence model)
- Bacillus cereus (strain AH820): rsmA (B7JK47; by sequence model)
- Bacillus cereus (strain ATCC 10987 / NRS 248): rsmA (Q73FG7; by sequence model)
- Bacillus cereus (strain ATCC 14579 / DSM 31 / CCUG 7414 / JCM 2152 / NBRC 15305 / NCIMB 9373 / NCTC 2599 / NRRL B-3711): rsmA (Q81JA5; by sequence model)
- Bacillus cereus (strain B4264): rsmA (B7HIK9; by sequence model)
- Bacillus cereus (strain G9842): rsmA (B7ISV1; by sequence model)
- Bacillus cereus (strain Q1): rsmA (B9IZC4; by sequence model)
- Bacillus cereus (strain ZK / E33L): rsmA (Q63HJ1; by sequence model)
- Bacillus cytotoxicus (strain DSM 22905 / CIP 110041 / 391-98 / NVH 391-98): rsmA (A7GJV3; by sequence model)
- Bacillus licheniformis (strain ATCC 14580 / DSM 13 / JCM 2505 / CCUG 7422 / NBRC 12200 / NCIMB 9375 / NCTC 10341 / NRRL NRS-1264 / Gibson 46): rsmA (Q65PH9; by sequence model)
- Bacillus mycoides (strain KBAB4) (Bacillus weihenstephanensis): rsmA (A9VN54; by sequence model)
- Bacillus pumilus (strain SAFR-032): rsmA (A8F909; by sequence model)
- Bacillus subtilis (strain 168): rsmA (P37468; by sequence model)
- Bacillus thuringiensis (strain Al Hakam): rsmA (A0R8B4; by sequence model)
- Bacillus thuringiensis subsp. konkukian (strain 97-27): rsmA (Q6HPX5; by sequence model)
- Bacteroides fragilis (strain ATCC 25285 / DSM 2151 / CCUG 4856 / JCM 11019 / LMG 10263 / NCTC 9343 / Onslow / VPI 2553 / EN-2): rsmA (Q5LHC9; by sequence model)
- Bacteroides fragilis (strain YCH46): rsmA (Q64Y97; by sequence model)
- Bacteroides thetaiotaomicron (strain ATCC 29148 / DSM 2079 / JCM 5827 / CCUG 10774 / NCTC 10582 / VPI-5482 / E50): rsmA (Q8A0H8; by sequence model)
- Bartonella bacilliformis (strain ATCC 35685 / KC583 / Herrer 020/F12,63): rsmA (A1US65; by sequence model)
- Bartonella henselae (strain ATCC 49882 / DSM 28221 / CCUG 30454 / Houston 1) (Rochalimaea henselae): rsmA (Q6G438; by sequence model)
- Bartonella quintana (strain Toulouse) (Rochalimaea quintana): rsmA (Q6G052; by sequence model)
- Bartonella tribocorum (strain DSM 28219 / CCUG 45778 / CIP 105476 / IBS 506): rsmA (A9IRW8; by sequence model)
- Baumannia cicadellinicola subsp. Homalodisca coagulata: rsmA (Q1LSS2; by sequence model)
- Bdellovibrio bacteriovorus (strain ATCC 15356 / DSM 50701 / NCIMB 9529 / HD100): rsmA (Q6MQ47; by sequence model)
- Bifidobacterium adolescentis (strain ATCC 15703 / DSM 20083 / NCTC 11814 / E194a): rsmA (A1A3W3; by sequence model)
- Bifidobacterium longum (strain DJO10A): rsmA (B3DP38; by sequence model)
- Bifidobacterium longum (strain NCC 2705): rsmA (Q8G6I3; by sequence model)
- Bifidobacterium longum subsp. infantis (strain ATCC 15697 / DSM 20088 / JCM 1222 / NCTC 11817 / S12): rsmA (B7GPE3; by sequence model)
- Blochmanniella floridana: rsmA (Q7VQK3; by sequence model)
- Blochmanniella pennsylvanica (strain BPEN): rsmA (Q493R7; by sequence model)
- Bordetella avium (strain 197N): rsmA (Q2KXA2; by sequence model)
- Bordetella bronchiseptica (strain ATCC BAA-588 / NCTC 13252 / RB50) (Alcaligenes bronchisepticus): rsmA (Q7WG20; by sequence model)
- Bordetella parapertussis (strain 12822 / ATCC BAA-587 / NCTC 13253): rsmA (Q7W4J6; by sequence model)
- Bordetella pertussis (strain Tohama I / ATCC BAA-589 / NCTC 13251): rsmA (Q7VU11; by sequence model)
- Bordetella petrii (strain ATCC BAA-461 / DSM 12804 / CCUG 43448 / CIP 107267 / Se-1111R): rsmA (A9I5F2; by sequence model)
- Borrelia garinii subsp. bavariensis (strain ATCC BAA-2496 / DSM 23469 / PBi) (Borreliella bavariensis): rsmA (Q660T2; by sequence model)
- Borreliella afzelii (strain PKo) (Borrelia afzelii): rsmA (Q0SMR8; by sequence model)
- Borreliella burgdorferi (strain ATCC 35210 / DSM 4680 / CIP 102532 / B31) (Borrelia burgdorferi): rsmA (O51536; by sequence model)
- Borreliella burgdorferi (strain ZS7) (Borrelia burgdorferi): rsmA (B7J2F3; by sequence model)
- Bradyrhizobium diazoefficiens (strain JCM 10833 / BCRC 13528 / IAM 13628 / NBRC 14792 / USDA 110): rsmA (Q89MU0; by sequence model)
- Bradyrhizobium sp. (strain BTAi1 / ATCC BAA-1182): rsmA (A5EIA8; by sequence model)
- Bradyrhizobium sp. (strain ORS 278): rsmA (A4YT90; by sequence model)
- Brucella abortus (strain 2308): rsmA (Q2YN15; by sequence model)
- Brucella abortus (strain S19): rsmA (B2S4U1; by sequence model)
- Brucella abortus biovar 1 (strain 9-941): rsmA (Q57E58; by sequence model)
- Brucella anthropi (strain ATCC 49188 / DSM 6882 / CCUG 24695 / JCM 21032 / LMG 3331 / NBRC 15819 / NCTC 12168 / Alc 37) (Ochrobactrum anthropi): rsmA (A6X265; by sequence model)
- Brucella canis (strain ATCC 23365 / NCTC 10854 / RM-666): rsmA (A9MA55; by sequence model)
- Brucella melitensis biotype 1 (strain ATCC 23456 / CCUG 17765 / NCTC 10094 / 16M): rsmA (Q8YG94; by sequence model)
- Brucella melitensis biotype 2 (strain ATCC 23457): rsmA (C0RI23; by sequence model)
- Brucella ovis (strain ATCC 25840 / 63/290 / NCTC 10512): rsmA (A5VPL7; by sequence model)
- Brucella suis (strain ATCC 23445 / NCTC 10510): rsmA (B0CL06; by sequence model)
- Brucella suis biovar 1 (strain 1330): rsmA (Q8G1N0; by sequence model)
- Buchnera aphidicola subsp. Acyrthosiphon pisum (strain APS) (Acyrthosiphon pisum symbiotic bacterium): rsmA (P57241; by sequence model)
- Buchnera aphidicola subsp. Baizongia pistaciae (strain Bp): rsmA (P59524; by sequence model)
- Buchnera aphidicola subsp. Schizaphis graminum (strain Sg): rsmA (Q8KA00; by sequence model)
- Burkholderia ambifaria (strain ATCC BAA-244 / DSM 16087 / CCUG 44356 / LMG 19182 / AMMD) (Burkholderia cepacia (strain AMMD)): rsmA (Q0BC07; by sequence model)
- Burkholderia ambifaria (strain MC40-6): rsmA (B1YWD5; by sequence model)
- Burkholderia cenocepacia (strain ATCC BAA-245 / DSM 16553 / LMG 16656 / NCTC 13227 / J2315 / CF5610) (Burkholderia cepacia (strain J2315)): rsmA (B4EBE8; by sequence model)
- Burkholderia cenocepacia (strain HI2424): rsmA (A0KAD1; by sequence model)
- Burkholderia lata (strain ATCC 17760 / DSM 23089 / LMG 22485 / NCIMB 9086 / R18194 / 383): rsmA (Q39D37; by sequence model)
- Burkholderia mallei (strain ATCC 23344): rsmA (Q62MM2; by sequence model)
- Burkholderia mallei (strain NCTC 10229): rsmA (A2S8N7; by sequence model)
- Burkholderia mallei (strain NCTC 10247): rsmA (A3MNW4; by sequence model)
- Burkholderia mallei (strain SAVP1): rsmA (A1V727; by sequence model)
- Burkholderia multivorans (strain ATCC 17616 / 249): rsmA (A9AFE4; by sequence model)
- Burkholderia orbicola (strain AU 1054): rsmA (Q1BTQ8; by sequence model)
- Burkholderia orbicola (strain MC0-3): rsmA (B1JY71; by sequence model)
- Burkholderia pseudomallei (strain 1106a): rsmA (A3NRM0; by sequence model)
- Burkholderia pseudomallei (strain 1710b): rsmA (Q3JVW6; by sequence model)
- Burkholderia pseudomallei (strain 668): rsmA (A3N5X6; by sequence model)
- Burkholderia pseudomallei (strain K96243): rsmA (Q63X76; by sequence model)
- Burkholderia sp: rsmA (Q9RED9; by sequence model)
- Burkholderia thailandensis (strain ATCC 700388 / DSM 13276 / CCUG 48851 / CIP 106301 / E264): rsmA (Q2T114; by sequence model)
- Burkholderia vietnamiensis (strain G4 / LMG 22486) (Burkholderia cepacia (strain R1808)): rsmA (A4JHP7; by sequence model)
- Caldanaerobacter subterraneus subsp. tengcongensis (strain DSM 15242 / JCM 11007 / NBRC 100824 / MB4) (Thermoanaerobacter tengcongensis): rsmA (Q8RDC8; by sequence model)
- Campylobacter concisus (strain 13826): rsmA (A7ZGB4; by sequence model)
- Campylobacter curvus (strain 525.92): rsmA (A7GVW6; by sequence model)
- Campylobacter fetus subsp. fetus (strain 82-40): rsmA (A0RRT6; by sequence model)
- Campylobacter hominis (strain ATCC BAA-381 / DSM 21671 / CCUG 45161 / LMG 19568 / NCTC 13146 / CH001A): rsmA (A7I417; by sequence model)
- Campylobacter jejuni (strain RM1221): rsmA (Q5HS85; by sequence model)
- Campylobacter jejuni subsp. jejuni serotype O:2 (strain ATCC 700819 / NCTC 11168): rsmA (Q9PLW7; by sequence model)
- Carboxydothermus hydrogenoformans (strain ATCC BAA-161 / DSM 6008 / Z-2901): rsmA (Q3A8X5; by sequence model)
- Caulobacter vibrioides (strain ATCC 19089 / CIP 103742 / CB 15) (Caulobacter crescentus): rsmA (Q9A7N5; by sequence model)
- Cereibacter sphaeroides (strain ATCC 17023 / DSM 158 / JCM 6121 / CCUG 31486 / LMG 2827 / NBRC 12203 / NCIMB 8253 / ATH 2.4.1.) (Rhodobacter sphaeroides): rsmA (Q3J2B9; by sequence model)
- Cereibacter sphaeroides (strain ATCC 17025 / ATH 2.4.3) (Rhodobacter sphaeroides): rsmA (A4WRK3; by sequence model)
- Cereibacter sphaeroides (strain ATCC 17029 / ATH 2.4.9) (Rhodobacter sphaeroides): rsmA (A3PJZ3; by sequence model)
- Cereibacter sphaeroides (strain KD131 / KCTC 12085) (Rhodobacter sphaeroides): rsmA (B9KST5; by sequence model)
- Chelativorans sp. (strain BNC1): rsmA (Q11HG9; by sequence model)
- Chlamydia abortus (strain DSM 27085 / S26/3) (Chlamydophila abortus): rsmA (Q5L6H5; by sequence model)
- Chlamydia caviae (strain ATCC VR-813 / DSM 19441 / 03DC25 / GPIC) (Chlamydophila caviae): rsmA (Q823V2; by sequence model)
- Chlamydia felis (strain Fe/C-56) (Chlamydophila felis): rsmA (Q253R6; by sequence model)
- Chlamydia muridarum (strain MoPn / Nigg): rsmA (Q9PK40; by sequence model)
- Chlamydia pneumoniae (Chlamydophila pneumoniae): rsmA (Q9Z6K0; by sequence model)
- Chlamydia trachomatis serovar A (strain ATCC VR-571B / DSM 19440 / HAR-13): rsmA (Q3KM04; by sequence model)
- Chlamydia trachomatis serovar D (strain ATCC VR-885 / DSM 19411 / UW-3/Cx): rsmA (O84358; by sequence model)
- Chlamydia trachomatis serovar L2 (strain ATCC VR-902B / DSM 19102 / 434/Bu): rsmA (B0B7S3; by sequence model)
- Chlamydia trachomatis serovar L2b (strain UCH-1/proctitis): rsmA (B0BBY8; by sequence model)
- Chlorobaculum parvum (strain DSM 263 / NCIMB 8327) (Chlorobium vibrioforme subsp. thiosulfatophilum): rsmA (B3QMU5; by sequence model)
- Chlorobaculum tepidum (strain ATCC 49652 / DSM 12025 / NBRC 103806 / TLS) (Chlorobium tepidum): rsmA (Q8KE87; by sequence model)
- Chlorobium chlorochromatii (strain CaD3): rsmA (Q3ARC0; by sequence model)
- Chlorobium limicola (strain DSM 245 / NBRC 103803 / 6330): rsmA (B3EIC2; by sequence model)
- Chlorobium luteolum (strain DSM 273 / BCRC 81028 / 2530) (Pelodictyon luteolum): rsmA (Q3B3D4; by sequence model)
- Chlorobium phaeobacteroides (strain BS1): rsmA (B3EQT0; by sequence model)
- Chlorobium phaeobacteroides (strain DSM 266 / SMG 266 / 2430): rsmA (A1BFM9; by sequence model)
- Chromobacterium violaceum (strain ATCC 12472 / DSM 30191 / JCM 1249 / CCUG 213 / NBRC 12614 / NCIMB 9131 / NCTC 9757 / MK): rsmA (Q7P1U1; by sequence model)
- Chromohalobacter israelensis (strain ATCC BAA-138 / DSM 3043 / CIP 106854 / NCIMB 13768 / 1H11) (Chromohalobacter salexigens): rsmA (Q1QZ31; by sequence model)
- Citrobacter koseri (strain ATCC BAA-895 / CDC 4225-83 / SGSC4696): rsmA (A8ALP9; by sequence model)
- Clostridioides difficile (strain 630) (Peptoclostridium difficile): rsmA (Q181C1; by sequence model)
- Clostridium acetobutylicum (strain ATCC 824 / DSM 792 / JCM 1419 / IAM 19013 / LMG 5710 / NBRC 13948 / NRRL B-527 / VKM B-1787 / 2291 / W): rsmA (Q97EX0; by sequence model)
- Clostridium botulinum (strain 657 / Type Ba4): rsmA (C3KXY4; by sequence model)
- Clostridium botulinum (strain ATCC 19397 / Type A): rsmA (A7FQA9; by sequence model)
- Clostridium botulinum (strain Kyoto / Type A2): rsmA (C1FQ40; by sequence model)
- Clostridium botulinum (strain Langeland / NCTC 10281 / Type F): rsmA (A7G9I5; by sequence model)
- Clostridium botulinum (strain Loch Maree / Type A3): rsmA (B1KRY8; by sequence model)
- Clostridium botulinum (strain Okra / Type B1): rsmA (B1ID54; by sequence model)
- Clostridium perfringens (strain 13 / Type A): rsmA (Q8XHG8; by sequence model)
- Clostridium perfringens (strain ATCC 13124 / DSM 756 / JCM 1290 / NCIMB 6125 / NCTC 8237 / Type A): rsmA (Q0TMD6; by sequence model)
- Clostridium perfringens (strain SM101 / Type A): rsmA (Q0SQ34; by sequence model)
- Colwellia psychrerythraea (strain 34H / ATCC BAA-681) (Vibrio psychroerythus): rsmA (Q47VJ8; by sequence model)
- Corynebacterium diphtheriae (strain ATCC 700971 / NCTC 13129 / Biotype gravis): rsmA (Q6NIA2; by sequence model)
- Corynebacterium efficiens (strain DSM 44549 / YS-314 / AJ 12310 / JCM 11189 / NBRC 100395): rsmA (Q8FQZ5; by sequence model)
- Corynebacterium glutamicum (strain ATCC 13032 / DSM 20300 / JCM 1318 / BCRC 11384 / CCUG 27702 / LMG 3730 / NBRC 12168 / NCIMB 10025 / NRRL B-2784 / 534): rsmA (Q8NRY1; by sequence model)
- Corynebacterium glutamicum (strain R): rsmA (A4QCP0; by sequence model)
- Corynebacterium jeikeium (strain K411): rsmA (Q4JU23; by sequence model)
- Coxiella burnetii (strain CbuG_Q212) (Coxiella burnetii (strain Q212)): rsmA (B6J3A6; by sequence model)
- Coxiella burnetii (strain CbuK_Q154) (Coxiella burnetii (strain Q154)): rsmA (B6J641; by sequence model)
- Coxiella burnetii (strain Dugway 5J108-111): rsmA (A9KGZ8; by sequence model)
- Coxiella burnetii (strain RSA 331 / Henzerling II): rsmA (A9N9I7; by sequence model)
- Coxiella burnetii (strain RSA 493 / Nine Mile phase I): rsmA (Q83AC2; by sequence model)
- Crocosphaera subtropica (strain ATCC 51142 / BH68) (Cyanothece sp. (strain ATCC 51142)): rsmA (B1WRJ7; by sequence model)
- Cronobacter sakazakii (strain ATCC BAA-894) (Enterobacter sakazakii): rsmA (A7MIA7; by sequence model)
- Cupriavidus metallidurans (strain ATCC 43123 / DSM 2839 / NBRC 102507 / CH34) (Ralstonia metallidurans): rsmA (Q1LRA1; by sequence model)
- Cupriavidus necator (strain ATCC 17699 / DSM 428 / KCTC 22496 / NCIMB 10442 / H16 / Stanier 337) (Ralstonia eutropha): rsmA (Q0KEA7; by sequence model)
- Cupriavidus pinatubonensis (strain JMP 134 / LMG 1197) (Cupriavidus necator (strain JMP 134)): rsmA (Q475Q1; by sequence model)
- Cupriavidus taiwanensis (strain DSM 17343 / BCRC 17206 / CCUG 44338 / CIP 107171 / LMG 19424 / R1) (Ralstonia taiwanensis (strain LMG 19424)): rsmA (B2AH89; by sequence model)
- Cutibacterium acnes (strain DSM 16379 / KPA171202) (Propionibacterium acnes): rsmA (Q6AAD7; by sequence model)
- Cytophaga hutchinsonii (strain ATCC 33406 / DSM 1761 / CIP 103989 / NBRC 15051 / NCIMB 9469 / D465): rsmA (Q11UL8; by sequence model)
- Dechloromonas aromatica (strain RCB): rsmA (Q479U6; by sequence model)
- Dehalococcoides mccartyi (strain ATCC BAA-2100 / JCM 16839 / KCTC 5957 / BAV1): rsmA (A5FS52; by sequence model)
- Dehalococcoides mccartyi (strain ATCC BAA-2266 / KCTC 15142 / 195) (Dehalococcoides ethenogenes (strain 195)): rsmA (Q3Z9F0; by sequence model)
- Dehalococcoides mccartyi (strain CBDB1): rsmA (Q3ZZE6; by sequence model)
- Deinococcus geothermalis (strain DSM 11300 / CIP 105573 / AG-3a): rsmA (Q1IZ94; by sequence model)
- Deinococcus radiodurans (strain ATCC 13939 / DSM 20539 / JCM 16871 / CCUG 27074 / LMG 4051 / NBRC 15346 / NCIMB 9279 / VKM B-1422 / R1): rsmA (Q9RU68; by sequence model)
- Desulfitobacterium hafniense (strain DSM 10664 / DCB-2): rsmA (B8FY38; by sequence model)
- Desulfitobacterium hafniense (strain Y51): rsmA (Q251W8; by sequence model)
- Desulforapulum autotrophicum (strain ATCC 43914 / DSM 3382 / VKM B-1955 / HRM2) (Desulfobacterium autotrophicum): rsmA (C0QFJ2; by sequence model)
- Desulfosudis oleivorans (strain DSM 6200 / JCM 39069 / Hxd3) (Desulfococcus oleovorans): rsmA (A9A0E0; by sequence model)
- Desulfotalea psychrophila (strain LSv54 / DSM 12343): rsmA (Q6AL71; by sequence model)
- Dichelobacter nodosus (strain VCS1703A): rsmA (A5EY68; by sequence model)
- Dinoroseobacter shibae (strain DSM 16493 / NCIMB 14021 / DFL 12): rsmA (A8LI73; by sequence model)
- Ehrlichia canis (strain Jake): rsmA (Q3YS70; by sequence model)
- Ehrlichia chaffeensis (strain ATCC CRL-10679 / Arkansas): rsmA (Q2GGH6; by sequence model)
- Ehrlichia ruminantium (strain Gardel): rsmA (Q5FH30; by sequence model)
- Ehrlichia ruminantium (strain Welgevonden): rsmA (Q5HBC6; by sequence model)
- Ehrlichia sennetsu (strain ATCC VR-367 / Miyayama) (Neorickettsia sennetsu): rsmA (Q2GE45; by sequence model)
- Enterobacter sp. (strain 638): rsmA (A4W6F7; by sequence model)
- Enterococcus faecalis (strain ATCC 700802 / V583): rsmA (Q837A7; by sequence model)
- Erwinia tasmaniensis (strain DSM 17950 / CFBP 7177 / CIP 109463 / NCPPB 4357 / Et1/99): rsmA (B2VGP6; by sequence model)
- Erythrobacter litoralis (strain HTCC2594): rsmA (Q2N8W9; by sequence model)
- Escherichia coli (strain 55989 / EAEC): rsmA (B7L4H4; by sequence model)
- Escherichia coli (strain ATCC 8739 / DSM 1576 / NBRC 3972 / NCIMB 8545 / WDCM 00012 / Crooks): rsmA (B1IRC5; by sequence model)
- Escherichia coli (strain K12 / DH10B): rsmA (B1XC52; by sequence model)
- Escherichia coli (strain K12 / MC4100 / BW2952): rsmA (C4ZPX7; by sequence model)
- Escherichia coli (strain K12): rsmA (P06992)
- Escherichia coli (strain SE11): rsmA (B6HZ32; by sequence model)
- Escherichia coli (strain SMS-3-5 / SECEC): rsmA (B1LFY7; by sequence model)
- Escherichia coli (strain UTI89 / UPEC): rsmA (Q1RGE6; by sequence model)
- Escherichia coli O127:H6 (strain E2348/69 / EPEC): rsmA (B7UI99; by sequence model)
- Escherichia coli O139:H28 (strain E24377A / ETEC): rsmA (A7ZHE4; by sequence model)
- Escherichia coli O157:H7: rsmA (Q8XA14; by sequence model)
- Escherichia coli O157:H7 (strain EC4115 / EHEC): rsmA (B5YZ89; by sequence model)
- Escherichia coli O17:K52:H18 (strain UMN026 / ExPEC): rsmA (B7N7S6; by sequence model)
- Escherichia coli O1:K1 / APEC: rsmA (A1A7A0; by sequence model)
- Escherichia coli O45:K1 (strain S88 / ExPEC): rsmA (B7MAH6; by sequence model)
- Escherichia coli O6:H1 (strain CFT073 / ATCC 700928 / UPEC): rsmA (Q8FL96; by sequence model)
- Escherichia coli O6:K15:H31 (strain 536 / UPEC): rsmA (Q0TLT6; by sequence model)
- Escherichia coli O7:K1 (strain IAI39 / ExPEC): rsmA (B7NHF7; by sequence model)
- Escherichia coli O8 (strain IAI1): rsmA (B7M0E8; by sequence model)
- Escherichia coli O81 (strain ED1a): rsmA (B7MNR0; by sequence model)
- Escherichia coli O9:H4 (strain HS): rsmA (A7ZW03; by sequence model)
- Escherichia fergusonii (strain ATCC 35469 / DSM 13698 / CCUG 18766 / IAM 14443 / JCM 21226 / LMG 7866 / NBRC 102419 / NCTC 12128 / CDC 0568-73): rsmA (B7LVU5; by sequence model)
- Flavobacterium johnsoniae (strain ATCC 17061 / DSM 2064 / JCM 8514 / BCRC 14874 / CCUG 350202 / NBRC 14942 / NCIMB 11054 / UW101) (Cytophaga johnsonae): rsmA (A5FLP4; by sequence model)
- Flavobacterium psychrophilum (strain ATCC 49511 / DSM 21280 / CIP 103535 / JIP02/86): rsmA (A6GVR5; by sequence model)
- Francisella philomiragia subsp. philomiragia (strain ATCC 25017 / CCUG 19701 / FSC 153 / O#319-036): rsmA (B0TZ54; by sequence model)
- Francisella tularensis subsp. holarctica (strain FTNF002-00 / FTA): rsmA (A7NDV3; by sequence model)
- Francisella tularensis subsp. holarctica (strain LVS): rsmA (Q2A218; by sequence model)
- Francisella tularensis subsp. holarctica (strain OSU18): rsmA (Q0BKP7; by sequence model)
- Francisella tularensis subsp. mediasiatica (strain FSC147): rsmA (B2SDQ1; by sequence model)
- Francisella tularensis subsp. novicida (strain ATCC 15482 / CCUG 33449 / U112): rsmA (A0Q5E0; by sequence model)
- Francisella tularensis subsp. tularensis (strain FSC 198): rsmA (Q14IY7; by sequence model)
- Francisella tularensis subsp. tularensis (strain SCHU S4 / Schu 4): rsmA (Q5NHI5; by sequence model)
- Francisella tularensis subsp. tularensis (strain WY96-3418): rsmA (A4IZF1; by sequence model)
- Fusobacterium nucleatum subsp. nucleatum (strain ATCC 25586 / DSM 15643 / BCRC 10681 / CIP 101130 / JCM 8532 / KCTC 2640 / LMG 13131 / VPI 4355): rsmA (Q8R6B1; by sequence model)
- Geobacillus kaustophilus (strain HTA426): rsmA (Q5L3V8; by sequence model)
- Geobacillus sp. (strain WCH70): rsmA (C5D363; by sequence model)
- Geobacillus thermodenitrificans (strain NG80-2): rsmA (A4IJB8; by sequence model)
- Geobacter metallireducens (strain ATCC 53774 / DSM 7210 / GS-15): rsmA (Q39W34; by sequence model)
- Geobacter sulfurreducens (strain ATCC 51573 / DSM 12127 / PCA): rsmA (Q74C12; by sequence model)
- Gillisella ampelina (strain ATCC BAA-846 / DSM 112012 / S4) (Agrobacterium vitis): rsmA (B9JUV4; by sequence model)
- Gloeobacter violaceus (strain ATCC 29082 / PCC 7421): rsmA (Q7NJ41; by sequence model)
- Gluconobacter oxydans (strain 621H) (Gluconobacter suboxydans): rsmA (Q5FU61; by sequence model)
- Haemophilus ducreyi (strain 35000HP / ATCC 700724): rsmA (Q7VM33; by sequence model)
- Haemophilus influenzae (strain 86-028NP): rsmA (Q4QMZ9; by sequence model)
- Haemophilus influenzae (strain ATCC 51907 / DSM 11121 / KW20 / Rd): rsmA (P44749; by sequence model)
- Haemophilus influenzae (strain PittEE): rsmA (A5U9U3; by sequence model)
- Haemophilus influenzae (strain PittGG): rsmA (A5UH57; by sequence model)
- Hahella chejuensis (strain KCTC 2396): rsmA (Q2S9C3; by sequence model)
- Halalkalibacterium halodurans (strain ATCC BAA-125 / DSM 18197 / FERM 7344 / JCM 9153 / C-125) (Bacillus halodurans): rsmA (Q9KGK4; by sequence model)
- Halorhodospira halophila (strain DSM 244 / SL1) (Ectothiorhodospira halophila (strain DSM 244 / SL1)): rsmA (A1WVT7; by sequence model)
- Halothermothrix orenii (strain H 168 / OCM 544 / DSM 9562): rsmA (B8D0I2; by sequence model)
- Hamiltonella defensa subsp. Acyrthosiphon pisum (strain 5AT): rsmA (C4K4K9; by sequence model)
- Helicobacter acinonychis (strain Sheeba): rsmA (Q17ZF9; by sequence model)
- Helicobacter hepaticus (strain ATCC 51449 / 3B1): rsmA (Q7VGZ3; by sequence model)
- Helicobacter pylori (strain ATCC 700392 / 26695) (Campylobacter pylori): rsmA (O25972; by sequence model)
- Helicobacter pylori (strain DSM 105292 / G27): rsmA (B5Z950; by sequence model)
- Helicobacter pylori (strain HPAG1): rsmA (Q1CRJ9; by sequence model)
- Helicobacter pylori (strain J99 / ATCC 700824) (Campylobacter pylori J99): rsmA (Q9ZJI7; by sequence model)
- Helicobacter pylori (strain P12): rsmA (B6JNS3; by sequence model)
- Helicobacter pylori (strain Shi470): rsmA (B2UVG9; by sequence model)
- Herminiimonas arsenicoxydans: rsmA (A4G256; by sequence model)
- Histophilus somni (strain 129Pt) (Haemophilus somnus): rsmA (Q0I5C3; by sequence model)
- Histophilus somni (strain 2336) (Haemophilus somnus): rsmA (B0URM7; by sequence model)
- Hydrogenobaculum sp. (strain Y04AAS1): rsmA (B4U9C8; by sequence model)
- Hydrogenovibrio crunogenus (strain DSM 25203 / XCL-2) (Thiomicrospira crunogena): rsmA (Q31F24; by sequence model)
- Idiomarina loihiensis (strain ATCC BAA-735 / DSM 15497 / L2-TR): rsmA (Q5QVN7; by sequence model)
- Jannaschia sp. (strain CCS1): rsmA (Q28RD6; by sequence model)
- Janthinobacterium sp. (strain Marseille) (Minibacterium massiliensis): rsmA (A6SV13; by sequence model)
- Kineococcus radiotolerans (strain ATCC BAA-149 / DSM 14245 / SRS30216): rsmA (A6W6U4; by sequence model)
- Klebsiella pneumoniae subsp. pneumoniae (strain ATCC 700721 / MGH 78578): rsmA (A6T4I7; by sequence model)
- Klebsiella variicola (strain 342) (Klebsiella pneumoniae): rsmA (B5Y1Z4; by sequence model)
- Koribacter versatilis (strain Ellin345): rsmA (Q1ILA1; by sequence model)
- Lachnoclostridium phytofermentans (strain ATCC 700394 / DSM 18823 / ISDg) (Clostridium phytofermentans): rsmA (A9KL97; by sequence model)
- Lactiplantibacillus plantarum (strain ATCC BAA-793 / NCIMB 8826 / WCFS1) (Lactobacillus plantarum): rsmA (Q88Z93; by sequence model)
- Lactobacillus acidophilus (strain ATCC 700396 / NCK56 / N2 / NCFM): rsmA (Q5FMG3; by sequence model)
- Lactobacillus delbrueckii subsp. bulgaricus (strain ATCC 11842 / DSM 20081 / BCRC 10696 / JCM 1002 / NBRC 13953 / NCIMB 11778 / NCTC 12712 / WDCM 00102 / Lb 14): rsmA (Q1GBR1; by sequence model)
- Lactobacillus delbrueckii subsp. bulgaricus (strain ATCC BAA-365 / Lb-18): rsmA (Q04C60; by sequence model)
- Lactobacillus helveticus (strain DPC 4571): rsmA (A8YX55; by sequence model)
- Lactobacillus johnsonii (strain CNCM I-12250 / La1 / NCC 533): rsmA (Q74LI0; by sequence model)
- Lactococcus lactis subsp. lactis (strain IL1403) (Streptococcus lactis): rsmA (Q9CHN8; by sequence model)
- Laribacter hongkongensis (strain HLHK9): rsmA (C1D9C2; by sequence model)
- Latilactobacillus sakei subsp. sakei (strain 23K) (Lactobacillus sakei subsp. sakei): rsmA (Q38V22; by sequence model)
- Lawsonia intracellularis (strain PHE/MN1-00): rsmA (Q1MR01; by sequence model)
- Legionella pneumophila (strain Corby): rsmA (A5IIC0; by sequence model)
- Legionella pneumophila (strain Lens): rsmA (Q5WSM3; by sequence model)
- Legionella pneumophila (strain Paris): rsmA (Q5X0V1; by sequence model)
- Legionella pneumophila subsp. pneumophila (strain Philadelphia 1 / ATCC 33152 / DSM 7513): rsmA (Q5ZRF4; by sequence model)
- Leifsonia xyli subsp. xyli (strain CTCB07): rsmA (Q6ADP1; by sequence model)
- Leptothrix cholodnii (strain ATCC 51168 / LMG 8142 / SP-6) (Leptothrix discophora (strain SP-6)): rsmA (B1Y7L9; by sequence model)
- Leuconostoc citreum (strain KM20): rsmA (B1N079; by sequence model)
- Leuconostoc mesenteroides subsp. mesenteroides (strain ATCC 8293 / DSM 20343 / BCRC 11652 / CCM 1803 / JCM 6124 / NCDO 523 / NBRC 100496 / NCIMB 8023 / NCTC 12954 / NRRL B-1118 / 37Y): rsmA (Q03VR7; by sequence model)
- Levilactobacillus brevis (strain ATCC 367 / BCRC 12310 / CIP 105137 / JCM 1170 / LMG 11437 / NCIMB 947 / NCTC 947) (Lactobacillus brevis): rsmA (Q03T56; by sequence model)
- Ligilactobacillus salivarius (strain UCC118) (Lactobacillus salivarius): rsmA (Q1WV73; by sequence model)
- Limosilactobacillus reuteri (strain DSM 20016) (Lactobacillus reuteri): rsmA (A5VI09; by sequence model)
- Limosilactobacillus reuteri subsp. reuteri (strain JCM 1112) (Lactobacillus reuteri): rsmA (B2G5I8; by sequence model)
- Listeria innocua serovar 6a (strain ATCC BAA-680 / CLIP 11262): rsmA (Q92F79; by sequence model)
- Listeria monocytogenes serotype 4a (strain HCC23): rsmA (B8DGN7; by sequence model)
- Listeria monocytogenes serotype 4b (strain CLIP80459): rsmA (C1KYC1; by sequence model)
- Listeria monocytogenes serotype 4b (strain F2365): rsmA (Q724M5; by sequence model)
- Listeria monocytogenes serovar 1/2a (strain ATCC BAA-679 / EGD-e): rsmA (Q8YAE2; by sequence model)
- Listeria welshimeri serovar 6b (strain ATCC 35897 / DSM 20650 / CCUG 15529 / CIP 8149 / NCTC 11857 / SLCC 5334 / V8): rsmA (A0AEZ3; by sequence model)
- Lysinibacillus sphaericus (strain C3-41): rsmA (B1HS82; by sequence model)
- Macrococcoides caseolyticum (strain JCSC5402) (Macrococcus caseolyticus): rsmA (B9E8V8; by sequence model)
- Magnetococcus marinus (strain ATCC BAA-1437 / JCM 17883 / MC-1): rsmA (A0LA32; by sequence model)

Enzyme classification: EC 2.1.1.182, 16S rRNA (adenine(1518)-N(6)/adenine(1519)-N(6))-dimethyltransferase
Gene Ontology function: GO:0052908 16S rRNA (adenine(1518)-N(6)/adenine(1519)-N(6))-dimethyltransferase activity
Cross-references: EcoCyc RXN-11633; MetaCyc RXN-11633
Rhea entry RHEA:19609. (part 1 of 2)
